Kinetic measurements of one enzymatic reaction
Escherichia coli: nitrite reductase (cytochrome; ammonia-forming) (EC 1.7.2.2).
  - forward direction; rate law Michaelis-Menten; pH 7, 25 °C; Km(Hydroxylamine) 0.03 M, kcat 2380 s^-1, concentration(Methyl viologen) 0.001 M, concentration(unknown compound) 0.00014 mg/ml, concentration(Ca2+) 0.002 M
Shewanella oneidensis: nitrite reductase (cytochrome; ammonia-forming) (EC 1.7.2.2), nrfA (Q8EAC7). Source: Laue crystal structure of Shewanella oneidensis cytochrome c nitrite reductase from a high-yield expression system (PMID 22382353).
  - forward direction; cofactor Heme; rate law Michaelis-Menten; recombinant; pH 7, 25 °C; concentration(unknown compound) 1e-10 M, Km(Hydroxylamine) 0.0083 ± 0.0024 M, concentration(Reduced methyl viologen) 7.5e-05 M, kcat 2380 ± 160 s^-1, concentration(Hydroxylamine) 0.0005 to 0.25 M

Reaction: 2 H+ + Hydroxylamine + 2 Reduced methyl viologen <-> H2O + NH3 + 2 Methyl viologen (SABIO-RK)
MetaNetX Reaction: MNXR172379